MalR2 regulon
Clostridium botulinum A str. ATCC 3502, RegPrecise 3

Biological process: Maltose utilization; Maltodextrin utilization
Effector: Maltose
Regulator family: LacI
Regulator locus tag: CBO1601
Regulog: MalR2 - Clostridia-1
Regulator type: Transcription factor
Regulation mode: repressor
Size: 4 genes in 2 operons
Method: comparative genomics reconstruction; positions are relative to the first gene's start codon

Regulated operons:
Operon amyB
  Site: TTGTGCAAACGATTTCACTA at -154 (score 5.6)
  amyB (CBO1203): Beta-amylase precursor (EC 3.2.1.2)
Operon malL-ptsG-rgfB
  Site: TTGCGCAAACGATTGCTCAA at -79 (score 6.5)
  malL (CBO1604): Alpha-glucosidase (EC 3.2.1.20)
  ptsG (CBO1605): PTS system glucose-specific EIICBA component (EC 2.7.1.69)
  rgfB (CBO1606): Exodeoxyribonuclease III (EC 3.1.11.2)
